MNXR114914: 8'-apo-beta-Carotenol:O2 oxidoreductase

Reaction: 14'-apo-beta-carotenal + (E,E)-2-methyl-6-oxohepta-2,4-dienol = 8'-apo-beta-carotenol + O2
Mass and charge balanced.
EC numbers: 1.13.11.67 (8'-apo-beta-carotenoid 14',13'-cleaving dioxygenase); 1.13.12.12 (Transferred entry: 1.13.11.67)

The same reaction in each source database:
- MetaCyc 1.13.12.12-RXN: 8'-apo-beta-carotenol + dioxygen => 14'-apo-beta-carotenal + (3E,5E)-7-hydroxy-6-methylhepta-3,5-dien-2-one
- ModelSEED rxn03629 (8'-apo-beta-Carotenol:O2 oxidoreductase): O2 + 8'-apo-beta-Carotenol = 14'-apo-beta-Carotenal + 2-Methyl-6-oxohepta-2,4-dienal
